Pathway figure: Schematic diagram
Paper: Central role for protein kinase C in oxytocin and epidermal growth factor stimulated cyclooxygenase 2 expression in human myometrial cells. Elien Wouters, et al. BMC Res Notes. 2014;7:357-357. PMC4057899, F8
Automatic matches of the figure's words to Homo sapiens gene names (unchecked): IL1B, OXT, EGF, OXTR, EGFR

Caption: Schematic diagram. Underlying signalling pathways activated by OXT, EGF and IL1β to stimulate COX-2 expression in human myometrial cells. The relative importance of each signalling pathway is represented by its size.
